MNXR105648: Y+LAT2 Utilized transport

Reaction: Na(+) [side 1] + L-glutamine [side 1] + L-isoleucine [side 2] = Na(+) [side 2] + L-glutamine [side 2] + L-isoleucine [side 1]
Mass and charge balanced. Transport between compartments.
Compounds:
- Na(+) (MNXM27; chebi:29101), Na, charge 1, SMILES [Na+]
- L-glutamine (MNXM37; chebi:58359), C5H10N2O3, charge 0, SMILES NC(=O)CC[C@H]([NH3+])C(=O)[O-]
- L-isoleucine (MNXM728337; chebi:58045), C6H13NO2, charge 0, SMILES CC[C@H](C)[C@H]([NH3+])C(=O)[O-]

The same reaction in each source database:
- BiGG r1716 (Y+LAT2 Utilized transport): L-Glutamine [cytosol] + Sodium [cytosol] + L-Isoleucine [extracellular] = L-Isoleucine [cytosol] + L-Glutamine [extracellular] + Sodium [extracellular]
- VMH r1716: Sodium [extracellular] + L-glutamine [extracellular] + L-isoleucine [cytosol] => Sodium [cytosol] + L-glutamine [cytosol] + L-isoleucine [extracellular]
